Organism: Bacillus mycoides (strain KBAB4) (Bacillus weihenstephanensis)

Sub-pathway: 7,8-dihydroneopterin triphosphate from GTP
Step 1 of 1: GTP cyclohydrolase 1, gene folE (BcerKBAB4_1435), UniProt A9VMC0, EC 3.5.4.16
  GTP + H2O = 7,8-dihydroneopterin 3'-triphosphate + formate + H(+) [RHEA:17473]
  Evidence for the pathway: by sequence model

Pathway: 7,8-dihydroneopterin triphosphate biosynthesis (cofactor biosynthesis) in Bacillus mycoides (strain KBAB4) (Bacillus weihenstephanensis).
